MNXR106173: Resistance-Nodulation-Cell Division (RND)

Reaction: hydrogencarbonate (MNXM1094693) [side 1] + 2,4-dinitrophenyl-S-glutathione (MNXM1101886) [side 1] + prostaglandin D1 (MNXM740252) [side 2] = hydrogencarbonate (MNXM1094693) [side 2] + 2,4-dinitrophenyl-S-glutathione (MNXM1101886) [side 2] + prostaglandin D1 (MNXM740252) [side 1]
Mass and charge balanced. Transport between compartments.
EC numbers: 2.A.60.1.5

The same reaction in each source database:
- BiGG r2276 (Resistance-Nodulation-Cell Division (RND)): Bicarbonate [extracellular] + S-glutathionyl-2-4-dinitrobenzene [extracellular] + Prostaglandin-d1 [cytosol] = Bicarbonate [cytosol] + S-glutathionyl-2-4-dinitrobenzene [cytosol] + Prostaglandin-d1 [extracellular]
- VMH r2276: Bicarbonate [cytosol] + 1-(S-Glutathionyl)-2,4-Dinitrobenzene [cytosol] + prostaglandin-d1 [extracellular] => Bicarbonate [extracellular] + 1-(S-Glutathionyl)-2,4-Dinitrobenzene [extracellular] + prostaglandin-d1 [cytosol]
